Ubiquinone and other quinone biosynthesis in an organism that the file does not name
Subsystem of OptFlux repository model iVW583, a genome-scale metabolic model of an organism that the file does not name. It holds 19 reactions and 19 genes.

1. 2-succinyl-5-enolpyruvyl-6-hydroxy-3-cyclohexene-1-carboxylic-acid synthase/2-succinyl-6-hydroxy-2,4-cyclohexadiene-1-carboxylate synthase (1031), EC 2.2.1.9, 4.2.99.20
   AKG + ICHOR -> CO2 + PYR + SHCHC  (cytoplasm)
   Genes: G_0037

2. o-succinylbenzoate synthase (1032), EC 4.2.1.113
   SHCHC -> OSB  (cytoplasm)
   Genes: G_0038

3. o-succinylbenzoate-CoA ligase (1022), EC 6.2.1.26
   ATP + COA + OSB -> AMP + OSUCCBCOA + PPI  (cytoplasm)
   Genes: Contig1248.orf4

4. naphthoate synthase (1021), EC 4.1.3.36
   OSUCCBCOA <-> COA + DHN  (cytoplasm)
   Genes: Contig641.orf1

5. 1,4-dihydroxy-2-naphthoate polyprenyltransferase (1033), EC 2.5.1.74
   DHN + NPP -> CO2 + DMK + PPI  (cytoplasm)
   Genes: G_0039

6. demethylmenaquinone methyltransferase (1034), EC 2.1.1.163
   DMK + SAM -> MK + SAH  (cytoplasm)
   Genes: Contig1573.orf2

7. demethylmenaquinone methyltransferase (1035), EC 2.1.1.163
   DMK + SAM -> MK + SAH  (cytoplasm)
   Genes: Contig516.orf1

8. demethylmenaquinone methyltransferase (1036), EC 2.1.1.163
   DMK + SAM -> MK + SAH  (cytoplasm)
   Genes: Contig787.orf2

9. o-succinylbenzoate-CoA ligase (1023), EC 6.2.1.26
   ATP + COA + OSB -> AMP + OSUCCBCOA + PPI  (cytoplasm)
   Genes: Contig1257.orf1

10. o-succinylbenzoate-CoA ligase (1024), EC 6.2.1.26
   ATP + COA + OSB -> AMP + OSUCCBCOA + PPI  (cytoplasm)
   Genes: Contig1259.orf1

11. o-succinylbenzoate-CoA ligase (1025), EC 6.2.1.26
   ATP + COA + OSB -> AMP + OSUCCBCOA + PPI  (cytoplasm)
   Genes: Contig1516.orf2

12. o-succinylbenzoate-CoA ligase (1026), EC 6.2.1.26
   ATP + COA + OSB -> AMP + OSUCCBCOA + PPI  (cytoplasm)
   Genes: Contig1592.orf5

13. o-succinylbenzoate-CoA ligase (1027), EC 6.2.1.26
   ATP + COA + OSB -> AMP + OSUCCBCOA + PPI  (cytoplasm)
   Genes: Contig1832.orf6

14. o-succinylbenzoate-CoA ligase (1028), EC 6.2.1.26
   ATP + COA + OSB -> AMP + OSUCCBCOA + PPI  (cytoplasm)
   Genes: Contig2058.orf3

15. o-succinylbenzoate-CoA ligase (1029), EC 6.2.1.26
   ATP + COA + OSB -> AMP + OSUCCBCOA + PPI  (cytoplasm)
   Genes: Contig2066.orf3

16. o-succinylbenzoate-CoA ligase (1030), EC 6.2.1.26
   ATP + COA + OSB -> AMP + OSUCCBCOA + PPI  (cytoplasm)
   Genes: Contig2116.orf11

17. isopentenyl-diphosphate D-isomerase (1037), EC 5.3.3.2
   IPP <-> DMPP  (cytoplasm)
   Genes: G_0040

18. trans-pentaprenyltranstransferase (1038), EC 2.5.1.33
   IPP + PPPP -> HPPP + PPI  (cytoplasm)
   Genes: G_0041

19. all-trans-nonaprenyl-diphosphate synthase geranyl-diphosphate specific and  all-trans-nonaprenyl diphosphate synthase geranylgeranyl-diphosphate specific (1039), EC 2.5.1.84, 2.5.1.85
   IPP + OPP -> NPP + PPI  (cytoplasm)
   Genes: G_0042

Genes: Contig641.orf1, Contig1248.orf4, Contig1257.orf1, Contig1259.orf1, Contig1516.orf2, Contig1592.orf5, Contig1832.orf6, Contig2058.orf3, Contig2066.orf3, Contig2116.orf11, G_0037, G_0038, G_0039, Contig1573.orf2, Contig516.orf1, Contig787.orf2, G_0040, G_0041, G_0042